RHEA:75007: VO(2+)(out) + H(+)(out) = VO(2+)(in) + H(+)(in)

Left side:
- VO(2+) [oxidovanadium(2+)] (outside): CHEBI:30046; formula OV, charge 2; SMILES O=[V+2]
- H(+) [hydron] (outside): CHEBI:15378; formula H, charge 1; SMILES [H+]
Right side:
- VO(2+) [oxidovanadium(2+)] (inside): CHEBI:30046; formula OV, charge 2; SMILES O=[V+2]
- H(+) [hydron] (inside): CHEBI:15378; formula H, charge 1; SMILES [H+]
Reaction SMILES (left to right): O=[V+2].[H+]>>O=[V+2].[H+]
Status: approved, transport across a membrane, chemically balanced.

Literature: PMID:22736759
